MNXR205542: reaction in the MetaNetX namespace

Reaction: S-adenosyl-L-homocysteine + 5-methyltetrahydrofolic acid = (6S)-5,6,7,8-tetrahydrofolate + S-adenosyl-L-methionine + H(+)
Mass and charge balanced.
Compounds:
- S-adenosyl-L-homocysteine (MNXM1102167; chebi:57856), C14H20N6O5S, charge 0, SMILES NC1=NC=NC2=C1N=CN2[C@@H]1O[C@H](CSCC[C@H]([NH3+])C(=O)[O-])[C@@H](O)[C@H]1O
- 5-methyltetrahydrofolic acid (MNXM1363962; chebi:15641), C20H25N7O6, charge 0, SMILES CN1C2=C(N=C(N)NC2=O)NCC1CNC1=CC=C(C(=O)N[C@@H](CCC(=O)O)C(=O)O)C=C1
- (6S)-5,6,7,8-tetrahydrofolate (MNXM1103936; chebi:57453), C19H21N7O6, charge -2, SMILES NC1=NC2=C(N[C@@H](CNC3=CC=C(C(=O)N[C@@H](CCC(=O)[O-])C(=O)[O-])C=C3)CN2)C(=O)N1
- S-adenosyl-L-methionine (MNXM1363767; chebi:59789), C15H23N6O5S, charge 1, SMILES C[S+](CC[C@H]([NH3+])C(=O)[O-])C[C@H]1O[C@@H](N2C=NC3=C2N=CN=C3N)[C@H](O)[C@@H]1O
- H(+) (MNXM1; mnx:PROTON), H, charge 1, SMILES [H+]

The same reaction in each source database:
- VMH HMR_3915: S-Adenosyl-L-methionine + 5,6,7,8-Tetrahydrofolate => S-Adenosyl-L-homocysteine + 5-Methyltetrahydrofolate
